# IL2
Organism: Homo sapiens

Complexes listed under this subunit:
1. IL2 x2 [PDB; PDB:7raa, PDB:7dr4, PDB:1m49, PDB:3qb1, PDB:3ink, PDB:1pw6, PDB:1m48, PDB:1qvn]